5-methylaminomethyl-2-thiouridine(34) in tRNA (cpd41842) in ModelSEED biochemistry

Formed in:
- S-Adenosyl-L-methionine + 5-aminomethyl-2-thiouridine(34) in tRNA <=> S-Adenosyl-homocysteine + H+ + 5-methylaminomethyl-2-thiouridine(34) in tRNA (rxn49286)
Consumed in:
- Geranyldiphosphate + 5-methylaminomethyl-2-thiouridine(34) in tRNA <=> PPi + 5-methylaminomethyl-S-(2E)-geranyl-thiouridine(34) in tRNA (rxn48880)
- H2O + H+ + Geranyldiphosphate + Selenophosphate + 5-methylaminomethyl-2-thiouridine(34) in tRNA <=> Phosphate + PPi + (2E)-thiogeraniol + 5-methylaminomethyl-2-selenouridine(34) in tRNA (rxn51588)